Level of organisation: Cellular
Component: process cell activation involved in immune response (GO:0002263), object leukocyte (CL:0000738), action increased
Upstream events: Increased Pro-inflammatory mediators
Downstream events: Increase, Hepatic stellate cell activation; Increase in reactive oxygen and nitrogen species (RONS)
Taxa (evidence): human, Vertebrates
Life stages: All life stages
Sex: Unspecific

Name: Leukocyte recruitment/activation
Key event 1494, AOP-Wiki

Part of:
- Endocytic lysosomal uptake leading to liver fibrosis (AOP 144, as key event)
- Increased DNA damage leading to increased risk of breast cancer (AOP 293, as key event)
- Increased reactive oxygen and nitrogen species (RONS) leading to increased risk of breast cancer (AOP 294, as key event)

How it works:
The inflammatory response is the cornerstone of the body’s defense mechanism against bacterial and viral pathogens, as well as physical-, chemical- and environmental-mediated tissue and organ damage. Leucocyte recruitment at the site of pathogen evasion or sterile tissue injury is a critical adaptation for the preservation of tissue integrity. Neutrophils are the cell population that acutely responds to the alterations of inflammatory micro-environment. Neutrophil infiltration takes place within 6-8 hours from the initiation of the inflammatory process and is followed by the recruitment of other cell populations, like monocytes, lymphocytes, and eosinophils, which either promote or drive the resolution of inflammation. Leukocyte infiltration into sites of infection or sterile inflammation is a tightly regulated process that follows a sequence of adhesive events, termed as leukocyte adhesion cascade. One can broadly generalize that most leukocytes follow a similar multi-step cascade in the peripheral (non-lymphoid) vasculature with some exceptions. Accordingly, an updated adhesion cascade in postcapillary venules involves free-flowing leukocytes initial attachment or tethering and slow velocity rolling (step 1),stable adhesion (arrest) on endothelial cells (step 2), leukocyte flattening (step 3), and subsequent crawling on the vascular endothelium, transendothelial cell migration (TEM) between (paracellular route) or through (transcellular) the vascular endothelium (step 4), and uropod elongation to complete transmigration of postcapillary venules (step 5). The initial attachment and rolling steps are initiated by interactions of endothelial E- and P-selectins and their counterreceptors on leukocytes L-selectin (Leick et al., 2014).
Each of these steps is necessary for effective leukocyte recruitment; these steps are not phases of inflammation, but represent the sequence of events from the perspective of each leukocyte. At any given moment they all happen in parallel, involving different leukocytes in the same microvessels.
From the initial selectin-dependent leukocyte tethering to endothelial cells to the final migration of leukocytes into the sub-endothelium, this process depends on the interplay between leukocyte receptors and endothelial cell counter-receptors, as well as on the presence of endogenous inhibitors of leukocyte adhesion enabling the targeted recruitment of leukocytes to inflamed tissues.
To enable the infiltration of leukocytes at the site of inflammation, a series of alterations in endothelial cells and leukocytes takes place:
- regulation of the expression of adhesion molecules in leukocytes
- increased secretion of chemokines by endothelial cells
- increased expression of adhesion molecules in the luminal surface of endothelial cells
(Kourtzelis and Mitroulis, 2015) (Robbins and Cotran: Pathologic Basis of Disease 2010).
After recruitment, activation includes phenotype modification with morphologic alterations, changes in marker proteins (MHC, adhesion molecules, co-stimulatory signal), expression of mediators, enzymes, and pro-inflammatory proteins/lipids. Recruited monocytes recruited mature into macrophages with phagocytic activity and elaboration of a myriad of mediators of inflammation. The macrophage can replicate within tissues or die, including by apoptosis.

How it is measured or detected:
in vivo imaging:
- Flow cytometry (FC/FACS),
- immunhistochemistry
- two photon-intravital microscopy (TP-IVM) (van Grinsven et al., 2017)
- Spinning Disk Confocal Microscopy-IVM (Jenne et al., 2011)
- Histology, increased cell numbers and altered composition
In vitro
- transwell Migration Assay (Justus et al., 2014)
- T-Lymphocyte & Innate Immune Cell Activation Assays
- Leukocyte Surface Markers (Monoclonal Antibodies to Leukocyte Surface Markers)
- Markers of leukocyte activation – protease release, ROS/RNS, NADPH oxidase (NOX), defense response - expression of anti-oxidants.
- organs-on-a-chip (Bnam et al., 2016; Ribas et al., 2017; Wufuer et al. 2016)
REFERENCES:
Benam KH, Villenave R, Lucchesi C, Varone 1, Hubeau C, Lee HH, Alves SE, Salmon M, Ferrante TC, Weaver JC, Bahinski A, Hamilton GA, Ingber DE., Small airway-on-a-chip enables analysis of human lung inflammation and drug responses in vitro, Nat Methods. 2016 Feb;13(2):151-7.
Ribas, J., Zhang, Y. S., Pitrez, P. R., Leijten, J., Miscuglio, M., Rouwkema, J., Dokmeci, M. R., Nissan, X., Ferreira, L. and Khademhosseini, A. (2017), Organ-On-A-Chip: Biomechanical Strain Exacerbates Inflammation on a Progeria-on-a-Chip Model doi:10.1002/smll.201770087
Wufuer M, Lee G, Hur W, Jeon B, Kim BJ, Choi TH, Lee SH, Skin-on-a-chip model simulating inflammation, edema and drug-based treatment, Nature Scientific Reports 6, Article number: 37471 (2016) doi:10.1038/srep37471

References:
Kourtzelis I and Mitroulis I, Encyclopedia of Inflammatory Diseases, Leukocyte Recruitment, pp 1-9, Compendium of Inflammatory Diseases, Editors: Michael J. Parnham , Springer Basel, 2015, DOI 10.1007/978-3-0348-0620-6_177-1
Kumar, V.; Abbas, AK.; Fausto, N.; Aster, J. Robbins and Cotran: Pathologic Basis of Disease. 8. Elsevier; Philadelphia: 2010.
Leick M, Azcutia V, Newton G, Luscinskas FW., Leukocyte recruitment in inflammation: basic concepts and new mechanistic insights based on new models and microscopic imaging technologies, Cell Tissue Res. 2014 Mar;355(3):647-56
Nourshargh S, Alon R., Leukocyte migration into inflamed tissues., Immunity. 2014 Nov 20;41(5):694-707